One subsystem of iYali, a genome-scale metabolic model of Yarrowia lipolytica: 2 reactions and 2 genes.

reaction | equation | compartment | EC | gene rule | PMID
glutamate 5-kinase | ATP + L-glutamate → ADP + L-gamma-glutamyl phosphate | cytoplasm | 2.7.2.11 | YALI0A19206g | -
glutamate-5-semialdehyde dehydrogenase | H+ + L-gamma-glutamyl phosphate + NADPH → L-glutamic 5-semialdehyde + NADP(+) + phosphate | cytoplasm | 1.2.1.41 | YALI0E30481g | -

Genes: YALI0A19206g, YALI0E30481g

Subsystem: Carbapenem biosynthesis